Discordant and concordant gene expression in the PI3K-Akt-mTORC1 signaling cascade
Transcript and protein expression decoupling reveals RNA binding proteins and miRNAs as potential modulators of human aging. Yu-Ning Wei, et al. Genome Biol. 2015;16(1):41. PMC4375924, F5

Discordant and concordant gene expression in the PI3K-Akt-mTORC1 signaling cascade. A schematic representation of selected components of the PI3K-Akt-mTORC1 signaling cascade based on [-]. The shapes indicate age-dependent (ovals) and non-age-dependent (rectangles) expression of pathway components. The colors indicate concordant (blue) and discordant (rose) expression in the aging interval. For each discordant gene, the green square next to the gene name illustrates its activator function in the pathway, while the white arrow in the square indicates the mRNA-protein expression relationship detected in our data. See also Figure S13 in Additional file .

Candidate Homo sapiens genes, from OCR of the figure and alias matching: PDK1, TSC2, TSC1, PTEN, RHEB, DEPTOR, MTOR, MLST8, EIF3E, EIF4E, EIF4B
Candidate Mus musculus genes, from OCR of the figure and alias matching: Pdk1, Tsc2, Tsc1, Pten, Rheb, Deptor, Mtor, Mlst8, Eif3e, Eif4e, Eif4b
